Cholesterol biosynthesis in Mus musculus (Mouse)

Class: Steroid biosynthesis

Member: Delta(24)-sterol reductase, gene Dhcr24, UniProt Q8VCH6, EC 1.3.1.72
  zymosterol + NADPH + H(+) => 5alpha-cholest-8-en-3beta-ol + NADP(+) [RHEA:36399] PMID:26114596
  cholesterol + NADP(+) => desmosterol + NADPH + H(+) [RHEA:36391]
  lanosterol + NADPH + H(+) => 24,25-dihydrolanosterol + NADP(+) [RHEA:33919]
  Cofactors: FAD
  Location: Endoplasmic reticulum membrane; Single-pass membrane protein. Golgi apparatus membrane; Single-pass membrane protein
  Evidence for the pathway: experimental (PMID:26114596)
Member: 7-dehydrocholesterol reductase, gene Dhcr7, UniProt O88455, EC 1.3.1.21
  7-dehydrocholesterol + NADPH + H(+) => cholesterol + NADP(+) [RHEA:23984] PMID:38297130, PMID:11230174
  7-dehydrodesmosterol + NADPH + H(+) => desmosterol + NADP(+) [RHEA:46740] PMID:11230174
  Location: Endoplasmic reticulum membrane; Multi-pass membrane protein
  Function: Oxidoreductase that catalyzes the last step of the cholesterol synthesis pathway, which transforms cholesta-5,7-dien-3beta-ol (7-dehydrocholesterol,7-DHC) into cholesterol by reducing the C7-C8 double bond of its sterol core (PubMed:11230174, PubMed:38297130). Can also metabolize cholesta-5,7,24-trien-3beta-ol (7-dehydrodemosterol, 7-DHD) to desmosterol, which is then metabolized by the Delta(24)-sterol reductase (DHCR24) to cholesterol (PubMed:11230174). Modulates ferroptosis (a form of regulated cell death driven by iron-dependent lipid peroxidation) through the metabolic breakdown of the anti-ferroptotic metabolites 7-DHC and 7-DHD which, when accumulated, divert the propagation of peroxyl radical-mediated damage from phospholipid components to its sterol core, protecting plasma and mitochondrial membranes from phospholipid autoxidation (PubMed:38297130).
  Function: Together with cholestenol Delta-isomerase/EBP, forms part of the microsomal antiestrogen binding site (AEBS), a multiprotein complex located in the ER membrane. This complex is responsible for cholesterol-5,6-epoxide hydrolase (ChEH) activity, which consists in the hydration of cholesterol-5,6-epoxides (5,6-EC) into cholestane-3beta,5alpha,6beta-triol (CT). Within this complex, it cooperates in the binding of substrates to ChEH, while EBP carries the catalytic activity.
  Evidence for the pathway: experimental (PMID:11230174)
Member: 3-beta-hydroxysteroid-Delta(8),Delta(7)-isomerase, gene Ebp, UniProt P70245, EC 5.3.3.5, 3.3.2.11
  lathosterol => 5alpha-cholest-8-en-3beta-ol [RHEA:15281] PMID:8798407
  zymosterol => 5alpha-cholesta-7,24-dien-3beta-ol [RHEA:33999]
  5,6alpha-epoxy-5alpha-cholestan-3beta-ol + H2O => 5alpha-cholestane-3beta,5,6beta-triol [RHEA:11964]
  5,6beta-epoxy-5beta-cholestan-3beta-ol + H2O => 5alpha-cholestane-3beta,5,6beta-triol [RHEA:15113]
  Location: Endoplasmic reticulum membrane; Multi-pass membrane protein. Nucleus envelope. Cytoplasmic vesicle
  Function: Isomerase that catalyzes the conversion of Delta(8)-sterols to their corresponding Delta(7)-isomers.
  Function: Component of the microsomal antiestrogen binding site (AEBS), a multiproteic complex at the ER membrane that consists of an association between EBP and 7-dehydrocholesterol reductase/DHCR7. This complex is responsible for cholesterol-5,6-epoxide hydrolase (ChEH) activity, which consists in the hydration of cholesterol-5,6-epoxides (5,6-EC) into cholestane-3beta,5alpha,6beta-triol (CT). The precise role of each component of this complex has not been described yet.
  Evidence for the pathway: experimental (PMID:8798407)
Member: Delta(14)-sterol reductase LBR, gene Lbr, UniProt Q3U9G9, EC 1.3.1.70
  5alpha-cholest-8,14-dien-3beta-ol + NADPH + H(+) = 5alpha-cholest-8-en-3beta-ol + NADP(+) [RHEA:46456] PMID:18785926
  4,4-dimethyl-5alpha-cholesta-8,24-dien-3beta-ol + NADP(+) = 4,4-dimethyl-5alpha-cholesta-8,14,24-trien-3beta-ol + NADPH + H(+) [RHEA:18561]
  4,4-dimethyl-8,14-cholestadien-3beta-ol + NADPH + H(+) = 4,4-dimethyl-5alpha-cholest-8-en-3beta-ol + NADP(+) [RHEA:46812]
  Location: Nucleus inner membrane; Multi-pass membrane protein. Nucleus. Cytoplasm. Endoplasmic reticulum membrane
  Function: Catalyzes the reduction of the C14-unsaturated bond of lanosterol, as part of the metabolic pathway leading to cholesterol biosynthesis (PubMed:18785926). Plays a critical role in myeloid cell cholesterol biosynthesis which is essential to both myeloid cell growth and functional maturation (PubMed:22140257). Mediates the activation of NADPH oxidases, perhaps by maintaining critical levels of cholesterol required for membrane lipid raft formation during neutrophil differentiation (PubMed:22140257). Anchors the lamina and the heterochromatin to the inner nuclear membrane (By similarity).
Member: Methylsterol monooxygenase 1, gene Msmo1, UniProt Q9CRA4, EC 1.14.18.9
  4,4-dimethyl-5alpha-cholest-7-en-3beta-ol + 6 Fe(II)-[cytochrome b5] + 3 O2 + 5 H(+) => 4alpha-carboxy-4beta-methyl-5alpha-cholest-7-ene-3beta-ol + 6 Fe(III)-[cytochrome b5] + 4 H2O [RHEA:55220]
  4,4-dimethyl-5alpha-cholesta-8,24-dien-3beta-ol + 6 Fe(II)-[cytochrome b5] + 3 O2 + 5 H(+) => 4beta-methylzymosterol-4alpha-carboxylate + 6 Fe(III)-[cytochrome b5] + 4 H2O [RHEA:55244]
  4alpha-methylzymosterol + 6 Fe(II)-[cytochrome b5] + 3 O2 + 5 H(+) => 4alpha-carboxyzymosterol + 6 Fe(III)-[cytochrome b5] + 4 H2O [RHEA:47056]
  4alpha-methyl-5alpha-cholest-7-en-3beta-ol + 6 Fe(II)-[cytochrome b5] + 3 O2 + 5 H(+) => 4alpha-carboxy-5alpha-cholest-7-en-3beta-ol + 6 Fe(III)-[cytochrome b5] + 4 H2O [RHEA:62768]
  4,4-dimethyl-5alpha-cholest-8-en-3beta-ol + 6 Fe(II)-[cytochrome b5] + 3 O2 + 5 H(+) => 4alpha-carboxy-4beta-methyl-5alpha-cholest-8-en-3beta-ol + 6 Fe(III)-[cytochrome b5] + 4 H2O [RHEA:62776]
  4alpha-methyl-5alpha-cholest-8-en-3beta-ol + 6 Fe(II)-[cytochrome b5] + 3 O2 + 5 H(+) => 4alpha-carboxy-5alpha-cholest-8-ene-3beta-ol + 6 Fe(III)-[cytochrome b5] + 4 H2O [RHEA:62780]
  Cofactors: Fe cation
  Location: Endoplasmic reticulum membrane; Multi-pass membrane protein
  Function: Catalyzes the three-step monooxygenation required for the demethylation of 4,4-dimethyl and 4alpha-methylsterols, which can be subsequently metabolized to cholesterol.
  Evidence for the pathway: by similarity
Member: Diphosphomevalonate decarboxylase, gene Mvd, UniProt Q99JF5, EC 4.1.1.33
  (R)-5-diphosphomevalonate + ATP = isopentenyl diphosphate + ADP + CO2 + phosphate [RHEA:23732]
  Location: Cytoplasm
  Evidence for the pathway: curator inference
Member: Lathosterol oxidase, gene Sc5d, UniProt O88822, EC 1.14.19.20
  a Delta(7)-sterol + 2 Fe(II)-[cytochrome b5] + O2 + 2 H(+) => a Delta(5),Delta(7)-sterol + 2 Fe(III)-[cytochrome b5] + 2 H2O [RHEA:54320]
  lathosterol + 2 Fe(II)-[cytochrome b5] + O2 + 2 H(+) => 7-dehydrocholesterol + 2 Fe(III)-[cytochrome b5] + 2 H2O [RHEA:46556]
  5alpha-cholesta-7,24-dien-3beta-ol + 2 Fe(II)-[cytochrome b5] + O2 + 2 H(+) => 7-dehydrodesmosterol + 2 Fe(III)-[cytochrome b5] + 2 H2O [RHEA:47184]
  Cofactors: Fe cation
  Location: Endoplasmic reticulum membrane; Multi-pass membrane protein
  Evidence for the pathway: by similarity
Member: Delta(14)-sterol reductase TM7SF2, gene Tm7sf2, UniProt Q71KT5, EC 1.3.1.70
  4,4-dimethyl-5alpha-cholesta-8,24-dien-3beta-ol + NADP(+) = 4,4-dimethyl-5alpha-cholesta-8,14,24-trien-3beta-ol + NADPH + H(+) [RHEA:18561]
  5alpha-cholest-8,14-dien-3beta-ol + NADPH + H(+) = 5alpha-cholest-8-en-3beta-ol + NADP(+) [RHEA:46456] PMID:18785926
  4,4-dimethyl-8,14-cholestadien-3beta-ol + NADPH + H(+) = 4,4-dimethyl-5alpha-cholest-8-en-3beta-ol + NADP(+) [RHEA:46812]
  Location: Endoplasmic reticulum membrane; Multi-pass membrane protein. Microsome membrane; Multi-pass membrane protein
  Function: Catalyzes the reduction of the C14-unsaturated bond of lanosterol, as part of the metabolic pathway leading to cholesterol biosynthesis.
